nonylphenol
Oncorhynchus mykiss, Comparative Toxicogenomics Database, MeSH C025256

Nonylphenol results in decreased expression of mRNA:
- ACAA2, AKT2, ALDOB, APOA-I-2, ARL3, ASAP2, ASMTL, ATF7, ATP5PB, C1QC, CKBB, CLDN18, COX6C, CYBA, CYP2D9, DDX18, DES, DHRS3, DNM1L, DSP, EDIL3, EEF1B2, EEF1D, ENTPD6, EPB41L3, ERCC5, ESR2A, ETNK1, ETV6, FOXC1, G6PD, GALNT18, GGA3, GLCE, GLUD1, GNAO1, GORASP2, GP2, GPSM2, GRPEL1, HOPX, HSPA8, HVCN1, IGLL1, INPP1, ITCH, ITIH2, K13, KCTD10, KDELR3, KDM4A, KLHL31, LIN7B, LRRC4, LYPLA2, MCM4.S, MCOLN3, MED9, MEFV, METTL6, MGRN1, MMP2, MRPL54, MRPS9, MYH9, MYL1, NACA, NAP1L4, NBR1, NCAN, NMRK2, NSA2, NTPCR, NUPR1, OXA1L, PCYOX1, PDCL3, PDLIM1, PEF1, PELI1, PES, PHLDA1, PKNOX1, PLS1, PODXL, PPAT, PPIL2, PRDX6, PRPF39, PRSS27, PSMC1, RANBP9, RBBP4, RGMA, RMDN1, RNF113A, RNFT2, RPL10, RPL14, RPL15, RPL21, RPL26, RPL35, RPL36, RPL37A-PS1, RPS10, RPS23, RPS24, RPS25, RSRC1, SAMD9, SGK2, SLC31A1, SMC4, SOX17, SPNS1, SPRYD3, SREK1, SRRT, SST1, STXBP1, SUG, SUMO1, SUPT16H, TAGLN3, TBCK, TF, TIMP2, TMCO6, TMEM106B, TOMM7, TPT1, TUBB2A, UBE2V1, UQCRC1, VPS28, VPS33A, VPS37A, ZFAND6, ZNF214, ZYX (PMID 22982499)

Nonylphenol results in increased expression of mRNA:
- ABCA2, ABCB1A, ACOX1, ACSL1, ADSS2, ANKRD11, ANKRD27, ASB9, ASZ1, ATG4C, ATP5F1E, B0334.5, B3GNT5A, BF2, BRK1, BTY, CAB39, CAMKVB, CARD8, CBR1, CDC45, CHUK, CLEC10A, CNGA3, COL6A2, COPA, COPZ2, CORO1C, COX7A2, CRAT, CRTAP, CTSD, DERA, DHPS, DHX15, DNAJC17, DPF2, DSN1, ECT2, EIF1AX, F11R, FHL1, FOXL1, GANAB, GBP1, GCHFR, GCLC, GDE1, GNB1A, GPR107, GTF3A, H2AZ1, IFI44, KCNA3, KMT2D, LAMP3, LZTR1, MARCKS, MCTP1, MOB1B, MORC3, MORC4, MRPL21, MRPL30, MRPL43, MRPL9, MTHFD2, MYO1C, MYOZ2, NADK-1, NFX1, NHERF1A, NNT, NOG3, NOL11, OSBPL2, OTX1, PDIA4, PEX5L, PFKM, PHACTR4B, PHGDH, PIK3R6, PINK1, PNP, POE, PPP3CA, PPWD1, PSME2, PSME3, PSMG3, RAB11B, RAPGEF3, REEP5, RFC4, RGS4, ROCK1, RRBP1, RRM1, SAR1A, SEC23A, SERAC1, SERBP1, SFPQ, SIGLECE, SLC5A12, SLCO2B1, SMARCAD1, SNRPD2, STAT1, THOC7, TM9SF3, TMEM167A, TMEM234, TMTC4, TRAF4, TRPM7, TTN, TUBA4A, UBQLN4, VCAM1, VMP1, VTG1, YWHAE, ZFAND5, ZNF135, ZNF180, ZNF292, ZNF484, ZP4 (PMID 22982499)
- ESR1, ESR2, FEZ2 (PMID 16291559)

Interactions in context:
- nonylphenol inhibits the reaction [3,4,3',4'-tetrachlorobiphenyl results in decreased expression of AHR mRNA alternative form] (PMID 16291559)
- nonylphenol inhibits the reaction [3,4,3',4'-tetrachlorobiphenyl results in increased expression of CYP1A1 mRNA] (PMID 16291559)
- 3,4,3',4'-tetrachlorobiphenyl inhibits the reaction [nonylphenol results in increased expression of ESR1 mRNA] (PMID 16291559)
- afimoxifene inhibits the reaction [nonylphenol results in increased expression of ESR1 mRNA] (PMID 8800639)
- ICI 164384 inhibits the reaction [nonylphenol results in increased expression of ESR1 mRNA] (PMID 8800639)
- 3,4,3',4'-tetrachlorobiphenyl inhibits the reaction [nonylphenol results in increased expression of ESR2 mRNA] (PMID 16291559)
- 3,4,3',4'-tetrachlorobiphenyl inhibits the reaction [nonylphenol results in increased expression of FEZ2 mRNA] (PMID 16291559)
